Participants:
- 2-hydroxy-1-phenylethan-1-amine [2-hydroxy-1-phenylethan-1-aminium]: CHEBI:195474; formula C8H12NO, charge 1; SMILES [NH3+]C(CO)c1ccccc1
- NAD(+) [NAD(1−)]: CHEBI:57540; formula C21H26N7O14P2, charge -1; SMILES NC(=O)c1ccc[n+]([C@@H]2O[C@H](COP(=O)([O-])OP(=O)([O-])OC[C@H]3O[C@@H](n4cnc5c(N)ncnc54)[C@H](O)[C@@H]3O)[C@@H](O)[C@H]2O)c1
- H2O [water]: CHEBI:15377; formula H2O, charge 0; SMILES O
- 2-hydroxyacetophenone: CHEBI:28341; formula C8H8O2, charge 0; SMILES O=C(CO)c1ccccc1
- NH4(+) [ammonium]: CHEBI:28938; formula H4N, charge 1; SMILES [NH4+]
- NADH [NADH(2−)]: CHEBI:57945; formula C21H27N7O14P2, charge -2; SMILES NC(=O)C1=CN([C@@H]2O[C@H](COP(=O)([O-])OP(=O)([O-])OC[C@H]3O[C@@H](n4cnc5c(N)ncnc54)[C@H](O)[C@@H]3O)[C@@H](O)[C@H]2O)C=CC1
- H(+) [hydron]: CHEBI:15378; formula H, charge 1; SMILES [H+]
Reaction SMILES (left to right): [NH3+]C(CO)C1=CC=CC=C1.NC(=O)C1=CC=C[N+]([C@@H]2O[C@H](COP(=O)([O-])OP(=O)([O-])OC[C@H]3O[C@@H](N4C=NC5=C4N=CN=C5N)[C@H](O)[C@@H]3O)[C@@H](O)[C@H]2O)=C1.[H]O[H]>>O=C(CO)C1=CC=CC=C1.[H][N+]([H])([H])[H].NC(=O)C1=CN([C@@H]2O[C@H](COP(=O)([O-])OP(=O)([O-])OC[C@H]3O[C@@H](N4C=NC5=C4N=CN=C5N)[C@H](O)[C@@H]3O)[C@@H](O)[C@H]2O)C=CC1.[H+]
Status: approved, chemically balanced.

Enzymes curated in Swiss-Prot (1 proteins, 1 organisms):
- Streptomyces virginiae (Streptomyces cinnamonensis): ADK75_29445, Amine dehydrogenase (A0A0L8M630; experimental)

These participants make up RHEA:76891: 2-hydroxy-1-phenylethan-1-amine + NAD(+) + H2O = 2-hydroxyacetophenone + NH4(+) + NADH + H(+)
Comment: Published in: Itoh, N., Yachi, C. and Kudome, T. Determining a novel NAD+-dependent amine dehydrogenase with a broad substrate range from Streptomyces virginiae IFO 12827: purification and characterization. Journal of Molecular Catalysis B: Enzymatic 10 (2000) 281–290. DOI:10.1016/S1381-1177(00)00111-9
